# CDON-PTCH1 complex

Organism: Homo sapiens
Source: CORUM
Cell line: Cos7 cells
Purification: coimmunoprecipitation
Reference: PMID 21802063

Subunits (2):
- CDON (cell adhesion associated, oncogene regulated): Cell adhesion molecule-related/down-regulated by oncogenes
- PTCH1 (patched 1): Protein patched homolog 1

Functions: smoothened signaling pathway
Disease: Missense mutations in CDON cause holoprosencephaly (HPE), a common human congenital anomaly defined by a failure to delineate the midline of the forebrain and/or midface, is associated with diminished Sonic hedgehog (SHH)-pathway activity in development of these structures. Three of the four CDON variants defective in promoting SHH signaling (p.Pro686Ala, p.Val777Glu, and p.Ser937Arg) displayed significantly diminished ability to coprecipitate with PTCH1 .
